Glutamate Metabolism in Pseudomonas putida KT2440
Subsystem of iJN1463, a genome-scale metabolic model of Pseudomonas putida KT2440. It holds 17 reactions and 19 genes.

reaction | equation | compartment | EC | gene rule | PMID
Carbamate kinase | ATP + CO2 + Ammonium <=> ADP + Carbamoyl phosphate + 2 H+ | cytosol | 2.7.2.2 | arcC | -
Glutamate racemase | D-Glutamate <=> L-Glutamate | cytosol | 5.1.1.3 | murI | -
Glutamine synthetase | ATP + L-Glutamate + Ammonium => ADP + L-Glutamine + H+ + Phosphate | cytosol | 6.3.1.2 | glnA | -
Glutamate synthase (NADPH) | 2-Oxoglutarate + L-Glutamine + H+ + NADPH => 2 L-Glutamate + NADP+ | cytosol | 1.4.1.13 | gltD and gltB | -
Glutamate 5-kinase | ATP + L-Glutamate => ADP + L-Glutamate 5-phosphate | cytosol | 2.7.2.11 | proB | -
Glutamate-5-semialdehyde dehydrogenase | L-Glutamate 5-phosphate + H+ + NADPH => L-Glutamate 5-semialdehyde + NADP+ + Phosphate | cytosol | 1.2.1.41 | proA | -
PUTA3 | L-Glutamate 5-semialdehyde + H2O + NAD+ => L-Glutamate + 2 H+ + NADH | cytosol | 1.5.1.12, 1.2.1.88 | putA | -
Gamma-glutamylcysteine synthetase | ATP + L-Cysteine + L-Glutamate => ADP + Gamma-L-Glutamyl-L-cysteine + H+ + Phosphate | cytosol | 6.3.2.2 | gshA | -
Glutathione synthetase | ATP + Gamma-L-Glutamyl-L-cysteine + Glycine => ADP + Reduced glutathione + H+ + Phosphate | cytosol | 6.3.2.3 | gshB | -
Glutamate dehydrogenase  NAD | L-Glutamate + H2O + NAD+ <=> 2-Oxoglutarate + H+ + NADH + Ammonium | cytosol | 1.4.1.3, 1.4.1.2, 1.4.1.4 | gdhB | -
Glutamate dehydrogenase (NADP) | L-Glutamate + H2O + NADP+ <=> 2-Oxoglutarate + H+ + NADPH + Ammonium | cytosol | 1.4.1.13, 1.4.1.3, 1.4.1.4 | gdhA | -
4-aminobutyrate transaminase | 4-Aminobutanoate + 2-Oxoglutarate => L-Glutamate + Succinic semialdehyde | cytosol | 2.6.1.19 | gabT or PP_4108 | -
Glutamine synthetase | ATP + L-Glutamate + Ammonium => ADP + L-Glutamine + H+ + Phosphate | cytosol | 6.3.1.2 | glnA | -
Gamma-glutamylcysteine synthetase | ATP + L-Cysteine + L-Glutamate => ADP + Gamma-L-Glutamyl-L-cysteine + H+ + Phosphate | cytosol | 6.3.2.2 | gshA or PP_3253 | -
Succinate-semialdehyde dehydrogenase (NAD) | H2O + NAD+ + Succinic semialdehyde => 2 H+ + NADH + Succinate | cytosol | 1.2.1.16, 1.2.1.24 | sad-II | -
Succinate-semialdehyde dehydrogenase (NADP) | H2O + NADP+ + Succinic semialdehyde => 2 H+ + NADPH + Succinate | cytosol | 1.2.1.79, 1.2.1.16 | gabD-I or sad-I or sad-II or gabD-II | -
Glutamate-5-semialdehyde dehydrogenase | L-Glutamate 5-phosphate + H+ + NADPH <=> L-Glutamate 5-semialdehyde + NADP+ + Phosphate | cytosol | 1.2.1.41 | proA | -

Genes: arcC, proA, glnA, proB, gshA, gdhB, gdhA, murI, gltD, gltB, gshB, putA, sad-II, gabD-I, sad-I, gabD-II, PP_3253, gabT, PP_4108